Ortholog: tyramine/3-methoxytyramine hydroxylase
KEGG ortholog K29214
Symbol: CYP76AD131
EC: 1.14.-.-

Reactions catalysed
Tyramine + NADPH + Oxygen + H+ <=> Dopamine + NADP+ + H2O (R13731)
3-Methoxytyramine + NADPH + Oxygen + H+ <=> 3-Methoxy-4,5-dihydroxyphenethylamine + NADP+ + H2O (R13732)

Pathways
Biosynthesis of various alkaloids (map00996)
Metabolic pathways (map01100)
Biosynthesis of secondary metabolites (map01110)

Modules
Mescaline biosynthesis, tyrosine => mescaline (M01072)

Functional classification
KEGG Orthology (KO) > Brite Hierarchies > Protein families: metabolism > Cytochrome P450
Cytochrome P450 > Cytochrome P450, plant type > CYP76 family

References
Berman P et al. The biosynthetic pathway of the hallucinogen mescaline and its heterologous reconstruction. Mol Plant 17:1129-1150 (2024) doi:10.1016/j.molp.2024.05.012
